One subsystem of Curated model of A. baumannii ATCC 19606 (BioModels MODEL2406250008), a genome-scale metabolic model of Acinetobacter baumannii ATCC 19606 = CIP 70.34 = JCM 6841: 4 reactions.

1. dTTP:alpha-D-glucose-1-phosphate thymidylyltransferase, EC 2.7.7.24
   D-Glucose 1-phosphate + dTTP => dTDP-glucose + Diphosphate  (cytoplasm)

2. dTDPglucose 4,6-hydro-lyase, EC 4.2.1.46
   dTDP-glucose => dTDP-4-oxo-6-deoxy-D-glucose + H2O  (cytoplasm)

3. dTDP-4-dehydro-6-deoxy-alpha-D-glucose 3,5-epimerase, EC 5.1.3.13
   dTDP-4-oxo-6-deoxy-D-glucose => dTDP-4-dehydro-beta-L-rhamnose  (cytoplasm)

4. dTDP-beta-L-rhamnose:NADP+ 4-oxidoreductase, EC 1.1.1.133
   dTDP-4-dehydro-beta-L-rhamnose + NADPH + H+ => dTDP-L-rhamnose + NADP+  (cytoplasm)

Subsystem: Polyketide sugar unit biosynthesis